MNXR104146: reaction in the MetaNetX namespace

Reaction: 4 CMP + S4l4n4m2masn = 4 CMP-N-acetyl-beta-neuraminate + L4n4m2masn
Not balanced or not checked.
Compounds:
- CMP (MNXM1103302; chebi:60377), C9H12N3O8P, charge -2, SMILES NC1=NC(=O)N([C@@H]2O[C@H](COP(=O)([O-])[O-])[C@@H](O)[C@H]2O)C=C1
- S4l4n4m2masn (MNXM165141; biggM:s4l4n4m2masn)
- CMP-N-acetyl-beta-neuraminate (MNXM1103953; chebi:57812), C20H29N4O16P, charge -2, SMILES CC(=O)N[C@H]1[C@H]([C@H](O)[C@H](O)CO)O[C@](OP(=O)([O-])OC[C@H]2O[C@@H](N3C=CC(N)=NC3=O)[C@H](O)[C@@H]2O)(C(=O)[O-])C[C@@H]1O
- L4n4m2masn (MNXM162680; biggM:l4n4m2masn)

The same reaction in each source database:
- BiGG S23TN9g: 4 H+ + 4 CMP C9H12N3O8P + S4l4n4m2masn[g] = 4 CMP-N-acetylneuraminate + L4n4m2masn[g]
